EC 3.5.99.1: riboflavinase

Class: Hydrolases (EC 3.-.-.-) > Acting on carbon-nitrogen bonds, other than peptide bonds (EC 3.5.-.-) > In other compounds (EC 3.5.99.-)
Reaction catalysed:
- riboflavin + H2O + H(+) = lumichrome + ribitol
Rhea reactions: riboflavin + H2O + H(+) = lumichrome + ribitol (RHEA:11408)
